MNXR120444: reaction in the MetaNetX namespace

Reaction: S-adenosyl-L-homocysteine + 8-O-methylfusarubinaldehyde + H(+) = S-adenosyl-L-methionine + fusarubinaldehyde
Mass and charge balanced.
EC numbers: 2.1.1

The same reaction in each source database:
- MetaCyc RXN-16858: S-adenosyl-L-methionine + fusarubinaldehyde => 8-O-methylfusarubinaldehyde + S-adenosyl-L-homocysteine + H+
- ModelSEED rxn42274: S-Adenosyl-L-methionine + fusarubinaldehyde = S-Adenosyl-homocysteine + H+ + 8-O-methylfusarubinaldehyde
